The proposed new aerobic metabolic pathway of benzoate in A
Coenzyme A-dependent Aerobic Metabolism of Benzoate via Epoxide Formation. Liv J. Rather, et al. J Biol Chem. 2010 Jul 2;285(27):20615-20624. PMC2898338, F6

The proposed new aerobic metabolic pathway of benzoate in A. evansii, with a possible mechanism of 2,3-epoxybenzoyl-CoA dihydrolase (BoxC) in detail. Oxygen atoms deriving from O2 are indicated in black, and oxygen atoms deriving from H2O are in gray. The subsequent conversion of 3,4-dehydroadipyl-CoA to succinyl-CoA and acetyl-CoA is not completely resolved and is therefore shown by a dashed arrow.

Automatic matches of the figure's words to Homo sapiens gene names (unchecked): MFAP1
